Glycan: (GlcNAc)2 (Man)9 (PP-Dol)1
KEGG glycan G00007

## Properties
* Mass: 1865.7 (PP-Dol)
* Composition: (GlcNAc)2 (Man)9 (PP-Dol)1

## Pathways
* N-Glycan biosynthesis (map00510)
* Metabolic pathways (map01100)

## Modules
* N-glycan precursor biosynthesis (M00055)

## Networks
* N-Glycan biosynthesis (nt06015)

## Comment
* Same as: C05868
